a holo ACPII domain within [AprB PKS] (cpd48603) in ModelSEED biochemistry

formula C11H21N2O7PRS, charge -2; SMILES *[NH2+][C@@H](COP(=O)([O-])OCC(C)(C)[C@@H](O)C(=O)NCCC(=O)NCCS)C(*)=O

MetaCyc AprB-ACP2-Domain

Formed in:
- (5S)-5-hydroxy-6,6-dimethyl-3-oxoheptanoyl-[ACPII domain within AprB PKS] + a holo [AprC acyl-carrier protein] <=> (5S)-5-hydroxy-6,6-dimethyl-3-oxoheptanoyl-[AprC acyl-carrier protein] + a holo ACPII domain within [AprB PKS] (rxn57411)
Consumed in:
- H+ + Malonyl-CoA + (3S)-3-hydroxy-4,4-dimethylbutanoyl-[ACPI domain within AprB PKS] + a holo ACPII domain within [AprB PKS] <=> CoA + CO2 + (5S)-5-hydroxy-6,6-dimethyl-3-oxoheptanoyl-[ACPII domain within AprB PKS] + a holo ACPI domain within [AprB PKS] (rxn58032)